Reaction: 1,2-Diacyl-sn-glycerol(14:0/20:5(5Z,8Z,11Z,14Z,17Z)) (MNXM1091508) + Phosphatidylcholine(18:2(9Z,12Z)/20:5(5Z,8Z,11Z,14Z,17Z)) (MNXM1093789) = 1-18:2(9Z,12Z)-2-lysophosphatidylcholine (MNXM1091653) + Triacylglycerol (14:0/20:5(5Z,8Z,11Z,14Z,17Z)/20:5(5Z,8Z,11Z,14Z,17Z)) (MNXM1094169)
Not balanced or not checked.
Compounds:
- 1,2-Diacyl-sn-glycerol(14:0/20:5(5Z,8Z,11Z,14Z,17Z)) (MNXM1091508; biggM:12dgr140205n3)
- Phosphatidylcholine(18:2(9Z,12Z)/20:5(5Z,8Z,11Z,14Z,17Z)) (MNXM1093789; biggM:pc182n6205n3)
- 1-18:2(9Z,12Z)-2-lysophosphatidylcholine (MNXM1091653; biggM:1agpc182)
- Triacylglycerol (14:0/20:5(5Z,8Z,11Z,14Z,17Z)/20:5(5Z,8Z,11Z,14Z,17Z)) (MNXM1094169; biggM:tag140205n3205n3)

The same reaction in each source database:
- BiGG: 1-18:2(9Z,12Z)-2-lysophosphatidylcholine + Triacylglycerol (14:0/20:5(5Z,8Z,11Z,14Z,17Z)/20:5(5Z,8Z,11Z,14Z,17Z)) = 1,2-Diacyl-sn-glycerol(14:0/20:5(5Z,8Z,11Z,14Z,17Z)) + Phosphatidylcholine(18:2(9Z,12Z)/20:5(5Z,8Z,11Z,14Z,17Z))

Names: Phospholipid: diacylglycerol acyltransferase (14:0/20:5(5Z,8Z,11Z,14Z,17Z)/20:5(5Z,8Z,11Z,14Z,17Z))

Source identifiers: BiGG PLDAGAT_MYRS_EPA_EPA_PC_8_c
MetaNetX MNXR161635
